(+)-camphor biosynthesis

Organisms with evidence: Salvia officinalis
Source: MetaCyc

Reactions in order:
1. geranyl diphosphate => (+)-bornyl-diphosphate (EC 5.5.1.8; GERANYL-DIPHOSPHATE-CYCLASE-RXN)
   enzyme: (+)-bornyl diphosphate synthase [Salvia officinalis], encoded by SBS (O81192); cofactors: Mg2+; inhibited by p-hydroxymercuribenzoate, diisopropyl fluorophosphate
2. (+)-bornyl-diphosphate + H2O => (+)-borneol + diphosphate (EC 3.1.3.-; RXN-13046)
   enzyme: (+)-bornyl-diphosphate diphosphatase, gene not recorded
3. (+)-borneol + NAD+ <=> (+)-camphor + NADH + H+ (EC 1.1.1.198; +-BORNEOL-DEHYDROGENASE-RXN)
   enzyme: (+)-borneol dehydrogenase, gene not recorded; inhibited by p-hydroxymercuribenzoate

Genes (1): SBS

Identifier: PWY-6990
Synonyms: (R)-camphor biosynthesis
Pathway class: Camphor Biosynthesis
Linked pathways: geranyl diphosphate -> geranyl diphosphate biosynthesis
Expected taxonomic range: Viridiplantae
